MNXR131891: alpha-galactosidase

Reaction: beta-D-galactose (MNXM112) + alpha-D-galactose (MNXM1364486) = galabiose (MNXM733740) + H2O (WATER)
Mass and charge balanced.
Compounds:
- beta-D-galactose (MNXM112; chebi:27667), C6H12O6, charge 0, SMILES OC[C@H]1O[C@@H](O)[C@H](O)[C@@H](O)[C@H]1O
- alpha-D-galactose (MNXM1364486; chebi:28061), C6H12O6, charge 0, SMILES OC[C@H]1O[C@H](O)[C@H](O)[C@@H](O)[C@H]1O
- galabiose (MNXM733740; chebi:156273), C12H22O11, charge 0, SMILES O=C[C@H](O)[C@@H](O)[C@@H](O[C@H]1O[C@H](CO)[C@H](O)C(O)[C@H]1O)[C@H](O)CO
- H2O (WATER; mnx:WATER), H2O, charge 0, SMILES [H]O[H]
EC numbers: 3.2.1.22 (alpha-galactosidase)

The same reaction in each source database:
- SABIO-RK 13260: H2O + Galabiose = alpha-D-Galactose + beta-D-Galactose
